Reaction: L-dehydroascorbic acid (MNXM1108062) + H(+) (MNXM1) + 2 Cytochrome c2 (MNXM731962) = L-ascorbate (MNXM727871) + 2 Cytochrome c3 (MNXM731953)
Mass and charge balanced.
Compounds:
- L-dehydroascorbic acid (MNXM1108062; chebi:27956), C6H6O6, charge 0, SMILES O=C1O[C@H]([C@@H](O)CO)C(=O)C1=O
- H(+) (MNXM1; mnx:PROTON), H, charge 1, SMILES [H+]
- Cytochrome c2 (MNXM731962; seedM:cpd00110), C42H42FeN8O8S2*4, charge -2, SMILES [*]NC(=O)[C@H](CSC(C)C1=C(C)C2=N/C1=C\C1=C(C)C(CCC(=O)[O-])=C3/C=C4\N=C(/C=C5/C(C)=C(C(C)SC[C@H](NC([*])=O)C(=O)N[*])/C(=C/2)N5[Fe]N13)C(C)=C4CCC(=O)[O-])NC([*])=O
- L-ascorbate (MNXM727871; chebi:38290), C6H7O6, charge -1, SMILES O=C1O[C@H]([C@@H](O)CO)C([O-])=C1O
- Cytochrome c3 (MNXM731953; seedM:cpd00109), C42H42FeN8O8S2*4, charge -1, SMILES [*]NC(=O)[C@H](CSC(C)C1=C(C)C2=N/C1=C\C1=C(C)C(CCC(=O)[O-])=C3/C=C4\N=C(/C=C5/C(C)=C(C(C)SC[C@H](NC([*])=O)C(=O)N[*])/C(=C/2)N5[Fe+]N13)C(C)=C4CCC(=O)[O-])NC([*])=O

The same reaction in each source database:
- ModelSEED: L-Ascorbate + 2 Cytochrome c3+ = H+ + 2 Cytochrome c2+ + Dehydroascorbate

Names: R07679; L-galactonolactone dehydrogenase
EC numbers: 1.3.2.3 (L-galactonolactone dehydrogenase)
Source identifiers: ModelSEED rxn07494
MetaNetX MNXR152479
